Text mining of the figure suggests these Homo sapiens genes: EGFR, GRB2, PTEN, MDM2, BAD, MTOR, TSC2, TSC1, EIF4E

Caption: Shows the PI3K/AKT signaling cascade schematically.
Paper: Advances in the role of microRNAs associated with the PI3K/AKT signaling pathway in lung cancer. Yanting Wang, et al. Front Oncol. 2023;13:1279822. PMC10758458, F1
Pathway figure: Advances in the role of microRNAs associated with the PI3K/AKT signaling pathway in lung cancer
